Curated model of A. baumannii AB0057 (BioModels MODEL2406250011): Glycerophospholipid metabolism (part 2 of 2)
Organism: Acinetobacter baumannii AB0057
184 reactions and 23 genes.

99. isotetradecanoyl-1-acylglycerol-3-phosphate O-acyltransferase (ACOAAGPATI14), EC 2.3.1.51
   1-isotetradecanoyl-sn-glycerol 3-phosphate (12-methyl-tridecanoyl, iso-C14) + fa1coa,Iso-C14:0 CoA Isotetradecanoyl-CoA -> Coenzyme A + proton + 1,2-diisotetradecanoyl-sn-glycerol 3-phosphate (12-methyl-tridecanoyl, iso-C14)  (cytoplasm)
   Genes: g.1744.peg.2717 or g.1744.peg.2992

100. isotetradecanoyl-phosphatidate cytidylyltransferase (DASYNI14), EC 2.7.7.41
   CTP + proton + 1,2-diisotetradecanoyl-sn-glycerol 3-phosphate (12-methyl-tridecanoyl, iso-C14) -> CDP-1,2-diisotetradecanoylglycerol (12-methyl-tridecanoyl, iso-C14) + Diphosphate  (cytoplasm)
   Genes: g.1744.peg.1631

101. isotetradecanoyl-CDPdiacylglycerolsn-glycerol-3-phosphate 3-phosphatidyltransferase (PGSAI14), EC 2.7.8.5
   CDP-1,2-diisotetradecanoylglycerol (12-methyl-tridecanoyl, iso-C14) + Glycerol 3-phosphate -> CMP + proton + Phosphatidylglycerophosphate (12-methyltridecanoyl, iso-C14)  (cytoplasm)
   Genes: g.1744.peg.3025

102. isotetradecanoyl-Phosphatidylglycerophosphate phosphohydrolase (PGPPI14), EC 3.1.3.27
   Water + Phosphatidylglycerophosphate (12-methyltridecanoyl, iso-C14) -> Phosphatidylglycerol (12-methyltridecanoyl, iso-C14) + hydrogenphosphate  (cytoplasm)
   Genes: g.1744.peg.2617

103. isotetradecanoyl-CDPdiacylglycerol-serine O-phosphatidyltransferase (PSSAI14), EC 2.7.8.8
   CDP-1,2-diisotetradecanoylglycerol (12-methyl-tridecanoyl, iso-C14) + L-serine -> CMP + proton + Phosphatidylserine (12-methyl-tridecanoyl, iso-C14)  (cytoplasm)
   Genes: g.1744.peg.2468

104. isotetradecanoyl-phosphatidylserine decarboxylase (PSDI14), EC 4.1.1.65
   proton + Phosphatidylserine (12-methyl-tridecanoyl, iso-C14) -> carbon dioxide + Phosphatidylethanolamine (12-methyl-tridecanoyl, iso-C14)  (cytoplasm)
   Genes: g.1744.peg.2183

105. isopentadecanoyl-glycerol-3-phosphate O-acyltransferase (G3PATI15), EC 2.3.1.15
   Glycerol 3-phosphate + proton + fa3coa,Iso-C15:0 CoA Isopentadecanoyl-CoA -> 1-isopentadecanoyl-sn-glycerol 3-phosphate (13-methyl-tetradecanoyl, iso-C15) + Coenzyme A  (cytoplasm)
   Genes: g.1744.peg.2380

106. isopentadecanoyl-1-acylglycerol-3-phosphate O-acyltransferase (ACOAAGPATI15), EC 2.3.1.51
   1-isopentadecanoyl-sn-glycerol 3-phosphate (13-methyl-tetradecanoyl, iso-C15) + fa3coa,Iso-C15:0 CoA Isopentadecanoyl-CoA -> Coenzyme A + proton + 1,2-diisopentadecanoyl-sn-glycerol 3-phosphate (13-methyl-tetradecanoyl, iso-C15)  (cytoplasm)
   Genes: g.1744.peg.2717 or g.1744.peg.2992

107. isopentadecanoyl-phosphatidate cytidylyltransferase (DASYNI15), EC 2.7.7.41
   CTP + proton + 1,2-diisopentadecanoyl-sn-glycerol 3-phosphate (13-methyl-tetradecanoyl, iso-C15) -> CDP-1,2-diisopentadecanoylglycerol (13-methyl-tetradecanoyl, iso-C15) + Diphosphate  (cytoplasm)
   Genes: g.1744.peg.1631

108. isopentadecanoyl-CDPdiacylglycerolsn-glycerol-3-phosphate 3-phosphatidyltransferase (PGSAI15), EC 2.7.8.5
   CDP-1,2-diisopentadecanoylglycerol (13-methyl-tetradecanoyl, iso-C15) + Glycerol 3-phosphate -> CMP + proton + Phosphatidylglycerophosphate (13-methyltetradecanoyl, iso-C15)  (cytoplasm)
   Genes: g.1744.peg.3025

109. isopentadecanoyl-Phosphatidylglycerophosphate phosphohydrolase (PGPPI15), EC 3.1.3.27
   Water + Phosphatidylglycerophosphate (13-methyltetradecanoyl, iso-C15) -> Phosphatidylglycerol (13-methyltetradecanoyl, iso-C15) + hydrogenphosphate  (cytoplasm)
   Genes: g.1744.peg.2617

110. isopentadecanoyl-CDPdiacylglycerol-serine O-phosphatidyltransferase (PSSAI15), EC 2.7.8.8
   CDP-1,2-diisopentadecanoylglycerol (13-methyl-tetradecanoyl, iso-C15) + L-serine -> CMP + proton + Phosphatidylserine (13-methyl-tetradecanoyl, iso-C15)  (cytoplasm)
   Genes: g.1744.peg.2468

111. isopentadecanoyl-phosphatidylserine decarboxylase (PSDI15), EC 4.1.1.65
   proton + Phosphatidylserine (13-methyl-tetradecanoyl, iso-C15) -> carbon dioxide + Phosphatidylethanolamine (13-methyl-tetradecanoyl, iso-C15)  (cytoplasm)
   Genes: g.1744.peg.2183

112. isohexadecanoyl-glycerol-3-phosphate O-acyltransferase (G3PATI16), EC 2.3.1.15
   Glycerol 3-phosphate + proton + fa6coa,Iso-C16:0 CoA Isohexadecanoyl-CoA -> 1-isohexadecanoyl-sn-glycerol 3-phosphate (14-methyl-pentadecanoyl, iso-C16) + Coenzyme A  (cytoplasm)
   Genes: g.1744.peg.2380

113. isohexadecanoyl-1-acylglycerol-3-phosphate O-acyltransferase (ACOAAGPATI16), EC 2.3.1.51
   1-isohexadecanoyl-sn-glycerol 3-phosphate (14-methyl-pentadecanoyl, iso-C16) + fa6coa,Iso-C16:0 CoA Isohexadecanoyl-CoA -> Coenzyme A + proton + 1,2-diisohexadecanoyl-sn-glycerol 3-phosphate (14-methyl-pentadecanoyl, iso-C16)  (cytoplasm)
   Genes: g.1744.peg.2992 or g.1744.peg.2717

114. isohexadecanoyl-phosphatidate cytidylyltransferase (DASYNI16), EC 2.7.7.41
   CTP + proton + 1,2-diisohexadecanoyl-sn-glycerol 3-phosphate (14-methyl-pentadecanoyl, iso-C16) -> CDP-1,2-diisohexadecanoylglycerol (14-methyl-pentadecanoyl, iso-C16) + Diphosphate  (cytoplasm)
   Genes: g.1744.peg.1631

115. isohexadecanoyl-CDPdiacylglycerolsn-glycerol-3-phosphate 3-phosphatidyltransferase (PGSAI16), EC 2.7.8.5
   CDP-1,2-diisohexadecanoylglycerol (14-methyl-pentadecanoyl, iso-C16) + Glycerol 3-phosphate -> CMP + proton + Phosphatidylglycerophosphate (14-methylpentadecanoyl, iso-C16)  (cytoplasm)
   Genes: g.1744.peg.3025

116. isohexadecanoyl-Phosphatidylglycerophosphate phosphohydrolase (PGPPI16), EC 3.1.3.27
   Water + Phosphatidylglycerophosphate (14-methylpentadecanoyl, iso-C16) -> Phosphatidylglycerol (14-methylpentadecanoyl, iso-C16) + hydrogenphosphate  (cytoplasm)
   Genes: g.1744.peg.2617

117. isohexadecanoyl-CDPdiacylglycerol-serine O-phosphatidyltransferase (PSSAI16), EC 2.7.8.8
   CDP-1,2-diisohexadecanoylglycerol (14-methyl-pentadecanoyl, iso-C16) + L-serine -> CMP + proton + Phosphatidylserine (14-methyl-pentadecanoyl, iso-C16)  (cytoplasm)
   Genes: g.1744.peg.2468

118. isohexadecanoyl-phosphatidylserine decarboxylase (PSDI16), EC 4.1.1.65
   proton + Phosphatidylserine (14-methyl-pentadecanoyl, iso-C16) -> carbon dioxide + Phosphatidylethanolamine (14-methyl-pentadecanoyl, iso-C16)  (cytoplasm)
   Genes: g.1744.peg.2183

119. isoheptadecanoyl-glycerol-3-phosphate O-acyltransferase (G3PATI17), EC 2.3.1.15
   Glycerol 3-phosphate + fa11coa, Iso-C17:0 CoA Isoheptadecanoyl-CoA -> 1-isoheptadecanoyl-sn-glycerol 3-phosphate (15-methyl-hexadecanoyl, iso-C17) + Coenzyme A  (cytoplasm)
   Genes: g.1744.peg.2380

120. isoheptadecanoyl-1-acylglycerol-3-phosphate O-acyltransferase (ACOAAGPATI17), EC 2.3.1.51
   1-isoheptadecanoyl-sn-glycerol 3-phosphate (15-methyl-hexadecanoyl, iso-C17) + fa11coa, Iso-C17:0 CoA Isoheptadecanoyl-CoA -> Coenzyme A + 1,2-diisoheptadecanoyl-sn-glycerol 3-phosphate (15-methyl-hexadecanoyl, iso-C17)  (cytoplasm)
   Genes: g.1744.peg.2717 or g.1744.peg.2992

121. isoheptadecanoyl-phosphatidate cytidylyltransferase (DASYNI17), EC 2.7.7.41
   CTP + proton + 1,2-diisoheptadecanoyl-sn-glycerol 3-phosphate (15-methyl-hexadecanoyl, iso-C17) -> CDP-1,2-diisoheptadecanoylglycerol (15-methyl-hexadecanoyl, iso-C17) + Diphosphate  (cytoplasm)
   Genes: g.1744.peg.1631

122. isoheptadecanoyl-CDPdiacylglycerolsn-glycerol-3-phosphate 3-phosphatidyltransferase (PGSAI17), EC 2.7.8.5
   CDP-1,2-diisoheptadecanoylglycerol (15-methyl-hexadecanoyl, iso-C17) + Glycerol 3-phosphate -> CMP + proton + Phosphatidylglycerophosphate (15-methyl-hexadecanoyl, iso-C17)  (cytoplasm)
   Genes: g.1744.peg.3025

123. isoheptadecanoyl-Phosphatidylglycerophosphate phosphohydrolase (PGPPI17), EC 3.1.3.27
   Water + Phosphatidylglycerophosphate (15-methyl-hexadecanoyl, iso-C17) -> Phosphatidylglycerol (15-methyl-hexadecanoyl, iso-C17) + hydrogenphosphate  (cytoplasm)
   Genes: g.1744.peg.2617

124. isoheptadecanoyl-CDPdiacylglycerol-serine O-phosphatidyltransferase (PSSAI17), EC 2.7.8.8
   CDP-1,2-diisoheptadecanoylglycerol (15-methyl-hexadecanoyl, iso-C17) + L-serine -> CMP + proton + Phosphatidylserine (15-methyl-hexadecanoyl, iso-C17)  (cytoplasm)
   Genes: g.1744.peg.2468

125. isoheptadecanoyl-phosphatidylserine decarboxylase (PSDI17), EC 4.1.1.65
   proton + Phosphatidylserine (15-methyl-hexadecanoyl, iso-C17) -> carbon dioxide + Phosphatidylethanolamine (15-methyl-hexadecanoyl, iso-C17)  (cytoplasm)
   Genes: g.1744.peg.2183

126. isoheptadecanoyl-phosphatidic acid phosphatase (PAI17P), EC 3.1.3.4
   Water + 1,2-diisoheptadecanoyl-sn-glycerol 3-phosphate (15-methyl-hexadecanoyl, iso-C17) -> 1,2-Diisoheptadecanoyl-sn-glycerol + hydrogenphosphate  (cytoplasm)

127. isoheptadecanoyl-Diacylglycerol kinase (IHDGK), EC 2.7.1.107
   1,2-Diisoheptadecanoyl-sn-glycerol + ATP -> ADP + proton + 1,2-diisoheptadecanoyl-sn-glycerol 3-phosphate (15-methyl-hexadecanoyl, iso-C17)  (cytoplasm)
   Genes: g.1744.peg.2546

128. Glycerol-3-phosphate dehydrogenase (NAD) (G3PD1), EC 1.1.1.94, 1.1.1.8
   Glycerol 3-phosphate + Nicotinamide adenine dinucleotide <-> Dihydroxyacetone phosphate + proton + Nicotinamide adenine dinucleotide - reduced  (cytoplasm)
   Genes: g.1744.peg.1524 or g.1744.peg.1524

129. Alkaline phosphatase (ALKP), EC 3.1.3.1, 3.1.3.-, 3.1.3.2
   Dihydroxyacetone phosphate + Water -> glycerone + hydrogenphosphate  (cytoplasm)
   Genes: g.1744.peg.3730

130. Glycerol-3-phosphate dehydrogenase (NADP) (G3PD2), EC 1.1.1.94
   Glycerol 3-phosphate + Nicotinamide adenine dinucleotide phosphate <-> Dihydroxyacetone phosphate + proton + Nicotinamide adenine dinucleotide phosphate - reduced  (cytoplasm)
   Genes: g.1744.peg.1524 or g.1744.peg.1524

131. Glycerol-3-phosphate dehydrogenase (ubiquinone-8) (G3PD5), EC 1.1.99.5
   Glycerol 3-phosphate + Ubiquinone-8 -> Dihydroxyacetone phosphate + Ubiquinol-8  (cytoplasm)
   Genes: g.1744.peg.2163

132. Glycerol-3-phosphate dehydrogenase (menaquinone-8) (G3PD6), EC 1.1.99.5
   Glycerol 3-phosphate + Menaquinone 8 -> Dihydroxyacetone phosphate + Menaquinol 8  (cytoplasm)
   Genes: g.1744.peg.2163

133. Glycerol-3-phosphate dehydrogenase (demethylmenaquinone-8) (G3PD7), EC 1.1.99.5
   2-Demethylmenaquinone 8 + Glycerol 3-phosphate -> 2-Demethylmenaquinol 8 + Dihydroxyacetone phosphate  (cytoplasm)
   Genes: g.1744.peg.2163

134. glycerol 3 phosphate dehydrogenase FAD irreversible (G3PD8i)
   Flavin adenine dinucleotide oxidized + Glycerol 3-phosphate -> Dihydroxyacetone phosphate + Flavin adenine dinucleotide reduced  (cytoplasm)
   Genes: g.1744.peg.2163

135. Phosphatidylserine syntase (n-C14:0) (PSSA140), EC 2.7.8.8
   CDP-1,2-ditetradecanoylglycerol + L-serine -> CMP + proton + phosphatidylserine (ditetradecanoyl, n-C14:0)  (cytoplasm)
   Genes: g.1744.peg.2468

136. Phosphatidylserine decarboxylase (n-C14:0) (PSD140), EC 4.1.1.65
   proton + phosphatidylserine (ditetradecanoyl, n-C14:0) -> carbon dioxide + phosphatidylethanolamine (ditetradecanoyl, n-C14:0)  (cytoplasm)
   Genes: g.1744.peg.2183

137. Diacylglycerol kinase (n-C12:0) (DAGK120), EC 2.7.1.107
   1,2-Diacyl-sn-glycerol (didodecanoyl, n-C12:0) + ATP -> ADP + proton + 1,2-didodecanoyl-sn-glycerol 3-phosphate  (cytoplasm)
   Genes: g.1744.peg.2546

138. Diacylglycerol kinase (n-C14:0) (DAGK140), EC 2.7.1.107
   1,2-Diacyl-sn-glycerol (ditetradecanoyl, n-C14:0) + ATP -> ADP + proton + 1,2-ditetradecanoyl-sn-glycerol 3-phosphate  (cytoplasm)
   Genes: g.1744.peg.2546

139. Diacylglycerol kinase (n-C14:1) (DAGK141), EC 2.7.1.107
   1,2-Diacyl-sn-glycerol (ditetradec-7-enoyl, n-C14:1) + ATP -> ADP + proton + 1,2-ditetradec-7-enoyl-sn-glycerol 3-phosphate  (cytoplasm)
   Genes: g.1744.peg.2546

140. Diacylglycerol kinase (n-C16:0) (DAGK160), EC 2.7.1.107
   1,2-Diacyl-sn-glycerol (dihexadecanoyl, n-C16:0) + ATP -> ADP + proton + 1,2-dihexadecanoyl-sn-glycerol 3-phosphate  (cytoplasm)
   Genes: g.1744.peg.2546

141. Diacylglycerol kinase (n-C16:1) (DAGK161), EC 2.7.1.107
   1,2-Diacyl-sn-glycerol (dihexadec-9-enoyl, n-C16:1) + ATP -> ADP + proton + 1,2-dihexadec-9-enoyl-sn-glycerol 3-phosphate  (cytoplasm)
   Genes: g.1744.peg.2546

142. Diacylglycerol kinase (n-C18:1) (DAGK181), EC 2.7.1.107
   1,2-Diacyl-sn-glycerol (dioctadec-11-enoyl, n-C18:1) + ATP -> ADP + proton + 1,2-dioctadec-11-enoyl-sn-glycerol 3-phosphate  (cytoplasm)
   Genes: g.1744.peg.2546

143. Glycerophosphodiester phosphodiesterase (Glycerophosphocholine) (GPDDA1), EC 3.1.4.2, 3.1.4.46
   sn-Glycero-3-phosphocholine + Water -> Choline + Glycerol 3-phosphate + proton  (cytoplasm)
   Genes: g.1744.peg.2093 or g.1744.peg.2094 or g.1744.peg.1369

144. anteisopentadecanoyl-Diacylglycerol kinase (IAPDGK), EC 2.7.1.107
   1,2-Dianteisopentadecanoyl-sn-glycerol + ATP -> ADP + proton + 1,2-dianteisopentadecanoyl-sn-glycerol 3-phosphate (12-methyl-tetradecanoyl, anteiso-C15)  (cytoplasm)
   Genes: g.1744.peg.2546

145. isohexadecanoyl-Diacylglycerol kinase (IHXDGK), EC 2.7.1.107
   1,2-Diisohexadecanoyl-sn-glycerol + ATP -> ADP + proton + 1,2-diisohexadecanoyl-sn-glycerol 3-phosphate (14-methyl-pentadecanoyl, iso-C16)  (cytoplasm)
   Genes: g.1744.peg.2546

146. isopentadecanoyl-Diacylglycerol kinase (IPDGK), EC 2.7.1.107
   1,2-Diisopentadecanoyl-sn-glycerol + ATP -> ADP + proton + 1,2-diisopentadecanoyl-sn-glycerol 3-phosphate (13-methyl-tetradecanoyl, iso-C15)  (cytoplasm)
   Genes: g.1744.peg.2546

147. isotetradecanoyl-Diacylglycerol kinase (ITDGK), EC 2.7.1.107
   1,2-Diisotetradecanoyl-sn-glycerol + ATP -> ADP + proton + 1,2-diisotetradecanoyl-sn-glycerol 3-phosphate (12-methyl-tridecanoyl, iso-C14)  (cytoplasm)
   Genes: g.1744.peg.2546

148. Lysophospholipase L1 (2-acylglycerophosphoethanolamine, n-C12:0) (LPLIPAL1E120), EC 3.1.1.5
   1-Acyl-sn-glycero-3-phosphoethanolamine (n-C12:0) + Water -> laurate + sn-Glycero-3-phosphoethanolamine + proton  (cytoplasm)
   Genes: g.1744.peg.1087 or g.1744.peg.1086 or g.1744.peg.1319 or g.1744.peg.1473

149. Glycerophosphodiester phosphodiesterase (Glycerophosphoethanolamine) (GPDDA2), EC 3.1.4.46, 3.1.4.2
   sn-Glycero-3-phosphoethanolamine + Water -> Ethanolamine + Glycerol 3-phosphate + proton  (cytoplasm)
   Genes: g.1744.peg.1369 or g.1744.peg.2093 or g.1744.peg.2094

150. Lysophospholipase L1 (2-acylglycerophosphoethanolamine, n-C14:0) (LPLIPAL1E140), EC 3.1.1.5
   1-Acyl-sn-glycero-3-phosphoethanolamine (n-C14:0) + Water -> sn-Glycero-3-phosphoethanolamine + proton + tetradecanoate (n-C14:0)  (cytoplasm)
   Genes: g.1744.peg.1086 or g.1744.peg.1087 or g.1744.peg.1319 or g.1744.peg.1473

151. Lysophospholipase L1 (2-acylglycerophosphoethanolamine, n-C14:1) (LPLIPAL1E141), EC 3.1.1.5
   1-Acyl-sn-glycero-3-phosphoethanolamine (n-C14:1) + Water -> sn-Glycero-3-phosphoethanolamine + proton + tetradecenoate (n-C14:1)  (cytoplasm)
   Genes: g.1744.peg.1087 or g.1744.peg.1086 or g.1744.peg.1319 or g.1744.peg.1473

152. Lysophospholipase L1 (2-acylglycerophosphoethanolamine, n-C16:0) (LPLIPAL1E160), EC 3.1.1.5
   1-Acyl-sn-glycero-3-phosphoethanolamine (n-C16:0) + Water -> sn-Glycero-3-phosphoethanolamine + proton + Hexadecanoate (n-C16:0)  (cytoplasm)
   Genes: g.1744.peg.1086 or g.1744.peg.1087 or g.1744.peg.1473 or g.1744.peg.1319

153. Lysophospholipase L1 (2-acylglycerophosphoethanolamine, n-C16:1) (LPLIPAL1E161), EC 3.1.1.5
   1-Acyl-sn-glycero-3-phosphoethanolamine (n-C16:1) + Water -> sn-Glycero-3-phosphoethanolamine + proton + Hexadecenoate (n-C16:1)  (cytoplasm)
   Genes: g.1744.peg.1087 or g.1744.peg.1086 or g.1744.peg.1319 or g.1744.peg.1473

154. Lysophospholipase L1 (2-acylglycerophosphoethanolamine, n-C18:0) (LPLIPAL1E180), EC 3.1.1.5
   1-Acyl-sn-glycero-3-phosphoethanolamine (n-C18:0) + Water -> sn-Glycero-3-phosphoethanolamine + proton + octadecanoate (n-C18:0)  (cytoplasm)
   Genes: g.1744.peg.1087 or g.1744.peg.1086 or g.1744.peg.1473 or g.1744.peg.1319

155. Lysophospholipase L1 (2-acylglycerophosphoethanolamine, n-C18:1) (LPLIPAL1E181), EC 3.1.1.5
   1-Acyl-sn-glycero-3-phosphoethanolamine (n-C18:1) + Water -> sn-Glycero-3-phosphoethanolamine + proton + octadecenoate (n-C18:1)  (cytoplasm)
   Genes: g.1744.peg.1086 or g.1744.peg.1087 or g.1744.peg.1473 or g.1744.peg.1319

156. Lysophospholipase L1 (2-acylglycerophosphoglycerol, n-C12:0) (LPLIPAL1G120), EC 3.1.1.5
   1-Acyl-sn-glycero-3-phosphoglycerol (n-C12:0) + Water -> laurate + Glycerophosphoglycerol + proton  (cytoplasm)
   Genes: g.1744.peg.1086 or g.1744.peg.1087 or g.1744.peg.1319 or g.1744.peg.1473

157. Glycerophosphodiester phosphodiesterase (Glycerophosphoglycerol) (GPDDA4), EC 3.1.4.46
   Glycerophosphoglycerol + Water -> Glycerol 3-phosphate + Glycerol + proton  (cytoplasm)
   Genes: g.1744.peg.1369 or g.1744.peg.2094 or g.1744.peg.2093

158. Lysophospholipase L1 (2-acylglycerophosphoglycerol, n-C14:0) (LPLIPAL1G140), EC 3.1.1.5
   1-Acyl-sn-glycero-3-phosphoglycerol (n-C14:0) + Water -> Glycerophosphoglycerol + proton + tetradecanoate (n-C14:0)  (cytoplasm)
   Genes: g.1744.peg.1087 or g.1744.peg.1086 or g.1744.peg.1473 or g.1744.peg.1319

159. Lysophospholipase L1 (2-acylglycerophosphoglycerol, n-C14:1) (LPLIPAL1G141), EC 3.1.1.5
   1-Acyl-sn-glycero-3-phosphoglycerol (n-C14:1) + Water -> Glycerophosphoglycerol + proton + tetradecenoate (n-C14:1)  (cytoplasm)
   Genes: g.1744.peg.1086 or g.1744.peg.1087 or g.1744.peg.1473 or g.1744.peg.1319

160. Lysophospholipase L1 (2-acylglycerophosphoglycerol, n-C16:0) (LPLIPAL1G160), EC 3.1.1.5
   1-Acyl-sn-glycero-3-phosphoglycerol (n-C16:0) + Water -> Glycerophosphoglycerol + proton + Hexadecanoate (n-C16:0)  (cytoplasm)
   Genes: g.1744.peg.1087 or g.1744.peg.1086 or g.1744.peg.1319 or g.1744.peg.1473

161. Lysophospholipase L1 (2-acylglycerophosphoglycerol, n-C16:1) (LPLIPAL1G161), EC 3.1.1.5
   1-Acyl-sn-glycero-3-phosphoglycerol (n-C16:1) + Water -> Glycerophosphoglycerol + proton + Hexadecenoate (n-C16:1)  (cytoplasm)
   Genes: g.1744.peg.1319 or g.1744.peg.1473 or g.1744.peg.1087 or g.1744.peg.1086

162. Lysophospholipase L1 (2-acylglycerophosphoglycerol, n-C18:0) (LPLIPAL1G180), EC 3.1.1.5
   1-Acyl-sn-glycero-3-phosphoglycerol (n-C18:0) + Water -> Glycerophosphoglycerol + proton + octadecanoate (n-C18:0)  (cytoplasm)
   Genes: g.1744.peg.1086 or g.1744.peg.1087 or g.1744.peg.1473 or g.1744.peg.1319

163. Lysophospholipase L1 (2-acylglycerophosphoglycerol, n-C18:1) (LPLIPAL1G181), EC 3.1.1.5
   1-Acyl-sn-glycero-3-phosphoglycerol (n-C18:1) + Water -> Glycerophosphoglycerol + proton + octadecenoate (n-C18:1)  (cytoplasm)
   Genes: g.1744.peg.1473 or g.1744.peg.1319 or g.1744.peg.1087 or g.1744.peg.1086

164. Lysophospholipase L2 (2-acylglycerophosphotidate, n-C12:0) (LPLIPAL2A120), EC 3.1.1.5
   2-dodecanoyl-sn-glycerol 3-phosphate + Water -> laurate + Glycerol 3-phosphate + 2 proton  (cytoplasm)
   Genes: g.1744.peg.1087 or g.1744.peg.1086 or g.1744.peg.1319 or g.1744.peg.1473

165. Lysophospholipase L2 (2-acylglycerophosphotidate, n-C14:0) (LPLIPAL2A140), EC 3.1.1.5
   2-tetradecanoyl-sn-glycerol 3-phosphate + Water -> Glycerol 3-phosphate + 2 proton + tetradecanoate (n-C14:0)  (cytoplasm)
   Genes: g.1744.peg.1086 or g.1744.peg.1087 or g.1744.peg.1473 or g.1744.peg.1319

166. Lysophospholipase L2 (2-acylglycerophosphotidate, n-C14:1) (LPLIPAL2A141), EC 3.1.1.5
   2-tetradec-7-enoyl-sn-glycerol 3-phosphate + Water -> Glycerol 3-phosphate + 2 proton + tetradecenoate (n-C14:1)  (cytoplasm)
   Genes: g.1744.peg.1473 or g.1744.peg.1319 or g.1744.peg.1086 or g.1744.peg.1087

167. Lysophospholipase L2 (2-acylglycerophosphotidate, n-C16:0) (LPLIPAL2A160), EC 3.1.1.5
   2-hexadecanoyl-sn-glycerol 3-phosphate + Water -> Glycerol 3-phosphate + 2 proton + Hexadecanoate (n-C16:0)  (cytoplasm)
   Genes: g.1744.peg.1473 or g.1744.peg.1319 or g.1744.peg.1086 or g.1744.peg.1087

168. Lysophospholipase L2 (2-acylglycerophosphotidate, n-C16:1) (LPLIPAL2A161), EC 3.1.1.5
   2-hexadec-9-enoyl-sn-glycerol 3-phosphate + Water -> Glycerol 3-phosphate + 2 proton + Hexadecenoate (n-C16:1)  (cytoplasm)
   Genes: g.1744.peg.1319 or g.1744.peg.1473 or g.1744.peg.1087 or g.1744.peg.1086

169. Lysophospholipase L2 (2-acylglycerophosphotidate, n-C18:0) (LPLIPAL2A180), EC 3.1.1.5
   2-octadecanoyl-sn-glycerol 3-phosphate + Water -> Glycerol 3-phosphate + 2 proton + octadecanoate (n-C18:0)  (cytoplasm)
   Genes: g.1744.peg.1087 or g.1744.peg.1086 or g.1744.peg.1319 or g.1744.peg.1473

170. Lysophospholipase L2 (2-acylglycerophosphotidate, n-C18:1) (LPLIPAL2A181), EC 3.1.1.5
   2-octadec-11-enoyl-sn-glycerol 3-phosphate + Water -> Glycerol 3-phosphate + 2 proton + octadecenoate (n-C18:1)  (cytoplasm)
   Genes: g.1744.peg.1319 or g.1744.peg.1473 or g.1744.peg.1086 or g.1744.peg.1087

171. Lysophospholipase L2 (2-acylglycerophosphoethanolamine, n-C12:0) (LPLIPAL2E120), EC 3.1.1.5
   2-Acyl-sn-glycero-3-phosphoethanolamine (n-C12:0) + Water -> laurate + sn-Glycero-3-phosphoethanolamine + proton  (cytoplasm)
   Genes: g.1744.peg.1087 or g.1744.peg.1086 or g.1744.peg.1473 or g.1744.peg.1319

172. Lysophospholipase L2 (2-acylglycerophosphoethanolamine, n-C14:0) (LPLIPAL2E140), EC 3.1.1.5
   2-Acyl-sn-glycero-3-phosphoethanolamine (n-C14:0) + Water -> sn-Glycero-3-phosphoethanolamine + proton + tetradecanoate (n-C14:0)  (cytoplasm)
   Genes: g.1744.peg.1087 or g.1744.peg.1086 or g.1744.peg.1319 or g.1744.peg.1473

173. Lysophospholipase L2 (2-acylglycerophosphoethanolamine, n-C14:1) (LPLIPAL2E141), EC 3.1.1.5
   2-Acyl-sn-glycero-3-phosphoethanolamine (n-C14:1) + Water -> sn-Glycero-3-phosphoethanolamine + proton + tetradecenoate (n-C14:1)  (cytoplasm)
   Genes: g.1744.peg.1086 or g.1744.peg.1087 or g.1744.peg.1319 or g.1744.peg.1473

174. Lysophospholipase L2 (2-acylglycerophosphoethanolamine, n-C16:0) (LPLIPAL2E160), EC 3.1.1.5
   2-Acyl-sn-glycero-3-phosphoethanolamine (n-C16:0) + Water -> sn-Glycero-3-phosphoethanolamine + proton + Hexadecanoate (n-C16:0)  (cytoplasm)
   Genes: g.1744.peg.1319 or g.1744.peg.1473 or g.1744.peg.1086 or g.1744.peg.1087

175. Lysophospholipase L2 (2-acylglycerophosphoethanolamine, n-C16:1) (LPLIPAL2E161), EC 3.1.1.5
   2-Acyl-sn-glycero-3-phosphoethanolamine (n-C16:1) + Water -> sn-Glycero-3-phosphoethanolamine + proton + Hexadecenoate (n-C16:1)  (cytoplasm)
   Genes: g.1744.peg.1319 or g.1744.peg.1473 or g.1744.peg.1087 or g.1744.peg.1086

176. Lysophospholipase L2 (2-acylglycerophosphoethanolamine, n-C18:0) (LPLIPAL2E180), EC 3.1.1.5
   2-Acyl-sn-glycero-3-phosphoethanolamine (n-C18:0) + Water -> sn-Glycero-3-phosphoethanolamine + proton + octadecanoate (n-C18:0)  (cytoplasm)
   Genes: g.1744.peg.1086 or g.1744.peg.1087 or g.1744.peg.1473 or g.1744.peg.1319

177. Lysophospholipase L2 (2-acylglycerophosphoethanolamine, n-C18:1) (LPLIPAL2E181), EC 3.1.1.5
   2-Acyl-sn-glycero-3-phosphoethanolamine (n-C18:1) + Water -> sn-Glycero-3-phosphoethanolamine + proton + octadecenoate (n-C18:1)  (cytoplasm)
   Genes: g.1744.peg.1473 or g.1744.peg.1319 or g.1744.peg.1086 or g.1744.peg.1087

178. Lysophospholipase L2 (2-acylglycerophosphoglycerol, n-C12:0) (LPLIPAL2G120), EC 3.1.1.5
   2-Acyl-sn-glycero-3-phosphoglycerol (n-C12:0) + Water -> laurate + Glycerophosphoglycerol + proton  (cytoplasm)
   Genes: g.1744.peg.1087 or g.1744.peg.1086 or g.1744.peg.1473 or g.1744.peg.1319

179. Lysophospholipase L2 (2-acylglycerophosphoglycerol, n-C14:0) (LPLIPAL2G140), EC 3.1.1.5
   2-Acyl-sn-glycero-3-phosphoglycerol (n-C14:0) + Water -> Glycerophosphoglycerol + proton + tetradecanoate (n-C14:0)  (cytoplasm)
   Genes: g.1744.peg.1086 or g.1744.peg.1087 or g.1744.peg.1473 or g.1744.peg.1319

180. Lysophospholipase L2 (2-acylglycerophosphoglycerol, n-C14:1) (LPLIPAL2G141), EC 3.1.1.5
   2-Acyl-sn-glycero-3-phosphoglycerol (n-C14:1) + Water -> Glycerophosphoglycerol + proton + tetradecenoate (n-C14:1)  (cytoplasm)
   Genes: g.1744.peg.1086 or g.1744.peg.1087 or g.1744.peg.1319 or g.1744.peg.1473

181. Lysophospholipase L2 (2-acylglycerophosphoglycerol, n-C16:0) (LPLIPAL2G160), EC 3.1.1.5
   2-Acyl-sn-glycero-3-phosphoglycerol (n-C16:0) + Water -> Glycerophosphoglycerol + proton + Hexadecanoate (n-C16:0)  (cytoplasm)
   Genes: g.1744.peg.1473 or g.1744.peg.1319 or g.1744.peg.1086 or g.1744.peg.1087

182. Lysophospholipase L2 (2-acylglycerophosphoglycerol, n-C16:1) (LPLIPAL2G161), EC 3.1.1.5
   2-Acyl-sn-glycero-3-phosphoglycerol (n-C16:1) + Water -> Glycerophosphoglycerol + proton + Hexadecenoate (n-C16:1)  (cytoplasm)
   Genes: g.1744.peg.1319 or g.1744.peg.1473 or g.1744.peg.1087 or g.1744.peg.1086

183. Lysophospholipase L2 (2-acylglycerophosphoglycerol, n-C18:0) (LPLIPAL2G180), EC 3.1.1.5
   2-Acyl-sn-glycero-3-phosphoglycerol (n-C18:0) + Water -> Glycerophosphoglycerol + proton + octadecanoate (n-C18:0)  (cytoplasm)
   Genes: g.1744.peg.1087 or g.1744.peg.1086 or g.1744.peg.1473 or g.1744.peg.1319

184. Lysophospholipase L2 (2-acylglycerophosphoglycerol, n-C18:1) (LPLIPAL2G181), EC 3.1.1.5
   2-Acyl-sn-glycero-3-phosphoglycerol (n-C18:1) + Water -> Glycerophosphoglycerol + proton + octadecenoate (n-C18:1)  (cytoplasm)
   Genes: g.1744.peg.1319 or g.1744.peg.1473 or g.1744.peg.1087 or g.1744.peg.1086